Organism: Pseudomonas aeruginosa PAO1
Source: PAMDB

Proteins:
Nicotinate-nucleotide adenylyltransferase (nadD, PA4006); Nicotinate-nucleotide pyrophosphorylase [carboxylating] (nadC, PA4524); kynurenine formamidase, KynB (kynB, PA2081); kynureninase KynU (kynU, PA2080)

Metabolites:
L-tryptophan; 3-hydroxyanthranilate; L-alanine; NADPH; oxygen; 3-hydroxy-L-kynurenine; NADP+; N-formylkynurenine; L-kynurenine; formate; aminocarboxymuconate+semialdehyde; CO2; 5-phospho-alpha-D-ribose+1-diphosphate; quinolinate; H2O; L-glutamine; L-glutamate; AMP; NAD+; H+; ATP; beta-nicotinate+D-ribonucleotide; nicotinate+adenine+dinucleotide; diphosphate

Pathway: NAD biosynthesis II (from tryptophan) (NADSYN-PWY)